SIK3 (Homo sapiens): relations recorded in Comparative Toxicogenomics Database
Gene-to-gene relations here were derived automatically, often by joining two papers through a shared chemical. They need not mean that one gene acts on the other.

SIK3 has its expression controlled by NOG [PMID 27188386].
SIK3 is affected by 3-methylcholanthrene [PMID 20348232]; Arsenic [PMID 25304211]; FR900359 [PMID 37730182]; N(alpha)-methyl-L-tryptophan [PMID 31054353]; Zinc deficiency [PMID 18593933]; aflatoxin B1 [PMID 27153756, 30157460]; benzo[a]pyrene [PMID 26238291, 30157460]; benzo[e]pyrene [PMID 30157460]; bisphenol A [PMID 31601247]; butanal [PMID 26079696]; carbamazepine [PMID 25979313]; cisplatin [PMID 19561079, 27594783]; copper(II) sulfate [PMID 19549813]; crocidolite asbestos [PMID 18687144]; dicrotophos [PMID 28302478]; dorsomorphin [PMID 27188386]; fulvestrant [PMID 31601247]; methapyrilene [PMID 30157460]; methotrexate [PMID 24449571]; methylmercury chloride [PMID 28001369]; ozone [PMID 35430440]; valproic acid [PMID 26272509, 27188386, 29154799].
SIK3 is in a complex with AHR.